EC 2.3.3 (BRENDA)
KEGG pathways: Methane metabolism; Microbial metabolism in diverse environments
MetaCyc pathways: 3-hydroxy-L-homotyrosine biosynthesis; L-homophenylalanine biosynthesis; coenzyme B biosynthesis; hypoglycin biosynthesis; strychnine biosynthesis